Pathway figure: miRNAs affect glutaminolysis in cancer
Paper: Non-Coding RNAs as Key Regulators of Glutaminolysis in Cancer. Yunuen Ortiz-Pedraza, et al. Int J Mol Sci. 2020 Apr;21(8):2872. PMC7216265, Figure 2
Text mining of the figure suggests these Homo sapiens genes: GLS, MAX, MIR513C, ATG13, ACO2, MECP2

Caption: miRNAs affect glutaminolysis in cancer. Several miRNAs regulate proteins involved in transport or metabolism of glutamine. GLS is regulated by miR-122, -203, -23b, -23a, -513c, -153 and -137; while, miR-103-3p regulates GLS2. Moreover, miR-140-5p negatively regulates GS expression. GOT1 protein is posttranscriptional affected by miR-9 and -9-5p, while transporter ASCT2 translation is decreased via miR-122 and -137. Autophagy components such as autophagy related 13 and 8 (ATG13, ATG8) are suppressed through miR-133a-3p, blocking glutamine recycling. Additionally, the c-Myc transcription factor is inhibited by miR-145, affecting the expression of its targets, including GLS, ASCT, SNAT5, LAT1, miR-105, miR-23b and -23a. Furthermore, cancer cells secrete miR-105 in the extracellular vesicles (EV) reaching cancer-associated fibroblasts (CAF), where miR-105 promotes MAX interactor 1 (MXI1) mRNA degradation and subsequently induces the activation of glutaminolysis-related genes through the c-Myc/c-Myc associated factor X (MAX) transcriptional complex. Finally, p65 and methyl-CpG binding protein (MeCP2)/DNA methyltransferase (DNMT) negatively regulate miR-23a and miR-137, respectively, affecting the glutaminolysis pathway.
